Organism: Rattus norvegicus
Source: CORUM 5.0

Subunits:
1. Chrna4
2. Chrnb2
3. P2rx2

Complex: Chrna4-Chrnb2-P2rx2 complex